Organism: Homo sapiens
Category: Drug Action

Compounds and other labels in the diagram:
Ketoprofen

Pathway: Ketoprofen Drug Metabolism Action Pathway (PW145107)